hmga1a (ZFIN:ZDB-GENE-010502-1)
Organism: Danio rerio
Type: Gene Ontology causal activity model

Annotated activities:
- hmga1a acts causally upstream of or within regulation of RNA splicing [mutant phenotype: PMID 25814654]